Dullard/Ctdnep1 Modulates WNT Signalling Activity for the Formation of Primordial Germ Cells in the Mouse Embryo
Dullard/Ctdnep1 Modulates WNT Signalling Activity for the Formation of Primordial Germ Cells in the Mouse Embryo. Satomi S. Tanaka, et al. PLoS One. 2013;8(3):e57428. PMC3587611, F8

. (A) Dullard interacts with Dishevelled to influence the transduction of signals that regulate the expression of downstream genes including Dkk1 and Axin2. Dkk1 antagonizes WNT3 signalling activity by interacting with the Lrp5/6 co-receptor upstream of the signal transducing pathway involving Dishevelled. Dullard may interact with a repressor molecule that negatively regulates the expression of Wnt3, which signals through the β-catenin/Tcf dependent cascade (via a multi-step process: arrows) to activate Dkk1 expression. (B) Profiles of Wnt3 (agonist) and Dkk1 (antagonist) expression as well as overall signalling activity for PGC formation. The fine-tuning of WNT/β-catenin signalling activity by Dullard is crucial for PGC formation. Loss of Dullard function produced high Wnt3 activity (175% of the heterozygous level) that may be effectively nullified by higher Dkk1 activity (267%). This occurrence would lead to the overall reduced (low) WNT signalling activity that was accompanied by loss of PGCs. In the Dullard +/−; Wnt3 +/− embryo, moderate Wnt3 activity (52% of the heterozygous level: low) in the presence of lower (43%) Dkk1 activity may establish an overall intermediate level of WNT activity that permits the formation of a smaller number of PGCs (partly restored PGC numbers).

Possible Homo sapiens genes, matched automatically to the figure's text: WNT3, LRP5, CTDNEP1, CTNNB1, DKK1, PGC
Possible Mus musculus genes, matched automatically to the figure's text: Wnt3, Lrp5, Ctdnep1, Ctnnb1, Dkk1, Pgc
